Compound: Gibberellin A53 aldehyde
KEGG compound C11905

Properties
* Formula: C20H28O4
* Exact mass: 332.1988
* Mol weight: 332.43

Reactions
* Gibberellin A12 aldehyde <=> Gibberellin A53 aldehyde (R06328)
* Gibberellin A53 aldehyde <=> Gibberellin A53 (R06340)

Pathways
* Diterpenoid biosynthesis (map00904)

Classification
* Lipids > PR  Prenol lipids > PR01 Isoprenoids > PR0104 C20 isoprenoids (diterpenes) > PR010417 Gibberellins
* Phytochemical compounds > Terpenoids > Diterpenoids (C20) > Gibberellins

Cross-references
* CAS: 85344-33-8
* PubChem: 14067
* LIPIDMAPS: LMPR0104170029
* NIKKAJI: J2.777.716C
